Organism: Homo sapiens
Source: PanglaoDB, organ

Members (10):
- CASR, CYP27B1, FGFR1, GCM2, KL, LRP2, PTH, RAB3A, SLC2A4, VDR

Category: Parathyroid glands